Possible Homo sapiens genes, matched automatically to the figure's text: KRAS, PI3, PTEN, BAD, TSC1, TSC2, RHEB
Possible Mus musculus genes, matched automatically to the figure's text: Kras, Pten, Bad, Tsc1, Tsc2, Rheb

Caption: Tobacco components stimulate cell surface receptors, such as members of the erbB family of receptor tyrosine kinases (RTK) and nicotinic acetycholine receptors (nAChR), which activate PI3K. PI3K can also be activated through direct interaction with K-Ras, which is commonly mutated in smoking-related lung cancers. The lipid kinase PI3K is required for tobacco-component induced activation of Akt. PI3K phosphorylates the phosphoinositides PI(4)P and PI(4,5)P2 at their D3 position, generating PI(3,4)P2 and PI(3,4,5)P3, respectively. The tumor suppressor PTEN opposes this activity of PI3K. PI(3,4)P2 and PI(3,4,5)P3 bind to the pleckstrin homology (PH) domain of Akt promoting its translocation to the cell membrane and subsequent activation. Akt activation in response to tobacco components increases cell survival by direct phosphorylation and inactivation of the proapoptotic proteins Bad and Bax. Additionally, Akt increases cell survival by indirectly inducing the anti-apoptotic protein survivin and the transcription factor NFkB. Tobacco-component induced activation of Akt can also increase cell growth and proliferation through activation of the mTOR pathway. Akt activates mTORC1 by at least two mechanisms. Akt can activate mTORC1 indirectly by phosphorylation and inactivation of TSC2, which suppresses the activity of the Rheb GTPase, an activator of mTORC1. Akt also directly activates mTORC1 through phosphorylation of PRAS40, a component of mTORC1. Drugs that inhibit the Akt/mTOR pathway could be effective in the treatment of prevention of tobacco-carcinogen induced lung tumorigenesis. The best-characterized inhibitors of this pathway (shown in bold) are rapamycin and its analogues, myoinositol, indole-3-carbinol (I3C), and deguelin. Rapamycin inhibits mTOR by binding to the immunophilin FKBP12. This complex, in turn, inhibits the activity of mTORC1. Conversely, myoinositol, indole-3-carbinol, and deguelin inhibit this pathway upstream of Akt, but whether PI3K is the direct target of these drugs is unclear (this is indicated by the dotted lines).
Paper: The role of the Akt/mTOR pathway in tobacco-carcinogen induced lung tumorigenesis. Regan M. Memmott, et al. Clin Cancer Res. ;16(1):4-10. PMC2805044, F1
Pathway figure: The Akt/mTOR pathway in tobacco-carcinogen induced lung tumorigenesis
